Acetylsulfaphenazole (JAN)
KEGG drug D09769

Properties
- Formula: C17H16N4O3S
- Exact mass: 356.0943
- Mol weight: 356.40

Efficacy
- Antibacterial

Comment
- Sulfonamide

Cross-references
- PubChem: 124490509
- ChEBI: 188773
- LigandBox: D09769
